MNXR177066: heme d biosynthesis

Reaction: H2O2 (MNXM732620) + Heme (MNXM78362) = cis heme d (MNXM738218)
Not balanced or not checked.
Compounds:
- H2O2 (MNXM732620; chebi:16240), H2O2, charge 0, SMILES [H]OO[H]
- Heme (MNXM78362; seedM:cpd00028), C34H30FeN4O4, charge -2, SMILES C=CC1=C(C)C2=N/C1=C\C1=C(C)C(CCC(=O)[O-])=C3/C=C4\N=C(/C=C5/C(C)=C(C=C)/C(=C/2)N5[Fe]N13)C(C)=C4CCC(=O)[O-]
- cis heme d (MNXM738218; metacycM:CPD-23429), C34H32FeN4O6, charge 0, SMILES C=CC1=C(C)C2=CC3=[N+]4C(=CC5=C(CCC(=O)[O-])C(C)=C6C=C7C(C=C)=C(C)C8=[N+]7[Fe]4(N2C1=C8)N65)[C@](O)(CCC(=O)[O-])[C@@]3(C)O

The same reaction in each source database:
- ModelSEED rxn24592 (heme d biosynthesis; RXN-8073.c): H2O2 + Heme = Heme D
